Organism: Aliivibrio salmonicida (strain LFI1238) (Vibrio salmonicida (strain LFI1238))

Sub-pathway: succinate from succinyl-CoA (ligase route)
Step 1 of 1: Succinate--CoA ligase [ADP-forming] subunit beta, gene sucC (VSAL_I0848), UniProt B6EHV6, EC 6.2.1.5
  succinyl-CoA + ADP + phosphate => succinate + ATP + CoA [RHEA:17661]
  succinyl-CoA + GDP + phosphate => GTP + succinate + CoA [RHEA:22120]
  Cofactors: Mg(2+)
  Evidence for the pathway: by sequence model

Pathway: tricarboxylic acid cycle (carbohydrate metabolism) in Aliivibrio salmonicida (strain LFI1238) (Vibrio salmonicida (strain LFI1238)).
